Pathway: dimethylallyl diphosphate biosynthesis
Organism: Francisella tularensis subsp. tularensis (strain SCHU S4 / Schu 4)

Class: Isoprenoid biosynthesis

Sub-pathway: dimethylallyl diphosphate from (2E)-4-hydroxy-3-methylbutenyl diphosphate
Step 1 of 1: 4-hydroxy-3-methylbut-2-enyl diphosphate reductase, gene ispH (FTT_0833), UniProt Q5NGK4, EC 1.17.7.4
  isopentenyl diphosphate + 2 oxidized [2Fe-2S]-[ferredoxin] + H2O = (2E)-4-hydroxy-3-methylbut-2-enyl diphosphate + 2 reduced [2Fe-2S]-[ferredoxin] + 2 H(+) [RHEA:24488]
  dimethylallyl diphosphate + 2 oxidized [2Fe-2S]-[ferredoxin] + H2O = (2E)-4-hydroxy-3-methylbut-2-enyl diphosphate + 2 reduced [2Fe-2S]-[ferredoxin] + 2 H(+) [RHEA:24825]
  Cofactors: [4Fe-4S] cluster
  Function: Catalyzes the conversion of 1-hydroxy-2-methyl-2-(E)-butenyl 4-diphosphate (HMBPP) into a mixture of isopentenyl diphosphate (IPP) and dimethylallyl diphosphate (DMAPP). Acts in the terminal step of the DOXP/MEP pathway for isoprenoid precursor biosynthesis.
  Evidence for the pathway: by sequence model
